Target: Sodium/potassium/calcium exchanger 6
Class: transporter
Family: SLC24 family of sodium/potassium/calcium exchangers
Genes: human SLC8B1; mouse Slc8b1; rat Slc8b1

Ligands:
CGP-37157 (inhibitor, inhibition; pIC50 5.8; human; PMID 26774037)